Organism: Rattus norvegicus
Source: PhosphoSitePlus disease-associated sites

Proteins with increased modification (3):
- Gja1 (gap junction protein, alpha 1): S279-p increased (left ventricular hypertrophy); S282-p increased (left ventricular hypertrophy); PMID 23922949
- Gata4 (GATA binding protein 4): S261-p increased; S105-p increased; PMID 22227582
- Prkaa1 (protein kinase AMP-activated catalytic subunit alpha 1): T183-p increased; PMID 20497424

Disease: hypertrophic cardiomyopathy
